Pathway: L-methionine biosynthesis via de novo pathway
Organism: Bacillus cereus (strain G9842)

Class: Amino-acid biosynthesis

Sub-pathway: L-methionine from L-homocysteine (MetE route)
Step 1 of 1: 5-methyltetrahydropteroyltriglutamate--homocysteine methyltransferase, gene metE (BCG9842_B1131), UniProt B7IVP2, EC 2.1.1.14
  5-methyltetrahydropteroyltri-L-glutamate + L-homocysteine = tetrahydropteroyltri-L-glutamate + L-methionine [RHEA:21196]
  Cofactors: Zn(2+)
  Function: Catalyzes the transfer of a methyl group from 5-methyltetrahydrofolate to homocysteine resulting in methionine formation.
  Evidence for the pathway: by sequence model

Sub-pathway: O-acetyl-L-homoserine from L-homoserine
Step 1 of 1: Homoserine O-acetyltransferase, gene metAA (BCG9842_B5423), UniProt B7IRT5, EC 2.3.1.31
  L-homoserine + acetyl-CoA = O-acetyl-L-homoserine + CoA [RHEA:13701]
  Location: Cytoplasm
  Function: Transfers an acetyl group from acetyl-CoA to L-homoserine, forming acetyl-L-homoserine.
  Evidence for the pathway: by sequence model
